Pathway figure: Hereditary haemorrhagic telangiectasia: current views on genetics and mechanisms of disease
Paper: Hereditary haemorrhagic telangiectasia: current views on genetics and mechanisms of disease. S A Abdalla, et al. J Med Genet. 2006 Feb;43(2):97-110. PMC2603035, F3
Possible Homo sapiens genes, matched automatically to the figure's text: BMP2, TGFB1, PAH

Caption: Model of diseases associated with ENG, ACVRL1, and MADH4 mutations. The type II (RII) and type I (RI) receptors are related serine/threonine kinases which form high affinity complexes upon ligand binding. In endothelial cells, TGFβ1 and TGFβ3 isoforms bind the RII receptor (TβRII), and an RI receptor is then recruited (ALK‐5 or ALK‐1, which phosphorylate Smad2/3 or Smad1/5, respectively). Endoglin interacts with either of these receptor complexes. In the case of BMP‐2, BMP‐4, or BMP‐6, the RI receptors (ALK‐3 and ALK‐6) first bind the ligand, engage BMPRII receptor and transit the signal through Smad1/5. Smad4 represents a common Smad through which signals from different receptors converge and translocate to the nucleus to regulate transcriptional responses. Mutations targeting different components (red) of the TGFβ signalling pathway contribute to several human disorders (in parentheses). Mutations in the endoglin gene are known to cause HHT1 and probably pulmonary arterial hypertension. ALK‐1 mutations are associated with HHT2 and PPH, the later being also caused by BMPRII mutations. Mutations in ALK‐3 also cause juvenile polyposis, while mutations in MADH4 coding for Smad4 lead to a combined syndrome of juvenile polyposis and HHT. BMP, bone morphogenetic protein; HHT, hereditary haemorrhagic telangiectasia; JPHT, syndrome of juvenile polyposis and hereditary haemorrhagic telangiectasia; PAH, pulmonary arterial hypertension; PPH, primary pulmonary hypertension; TGF, transforming growth factor
